MNXR121560: (N-acetylneuraminyl)-galactosylglucosylceramide N-acetylgalactosaminyltransferase

Reaction: UDP-N-acetyl-alpha-D-galactosamine + a ganglioside GD3 (d18:1(4E)) = UDP + a ganglioside GD2 (d18:1(4E))
Not balanced or not checked.
Compounds:
- UDP-N-acetyl-alpha-D-galactosamine (MNXM1100890; chebi:67138), C17H25N3O17P2, charge -2, SMILES CC(=O)N[C@H]1[C@@H](OP(=O)([O-])OP(=O)([O-])OC[C@H]2O[C@@H](N3C=CC(=O)NC3=O)[C@H](O)[C@@H]2O)O[C@H](CO)[C@H](O)[C@@H]1O
- a ganglioside GD3 (d18:1(4E)) (MNXM730360; chebi:78436), C53H88N3O29*, charge -2, SMILES [*]C(=O)N[C@@H](CO[C@@H]1O[C@H](CO)[C@@H](O[C@@H]2O[C@H](CO)[C@H](O)[C@H](O[C@]3(C(=O)[O-])C[C@H](O)[C@@H](NC(C)=O)[C@H]([C@H](O)[C@@H](CO)O[C@]4(C(=O)[O-])C[C@H](O)[C@@H](NC(C)=O)[C@H]([C@H](O)[C@H](O)CO)O4)O3)[C@H]2O)[C@H](O)[C@H]1O)[C@H](O)/C=C/CCCCCCCCCCCCC
- UDP (MNXM1102128; chebi:58223), C9H11N2O12P2, charge -3, SMILES O=C1C=CN([C@@H]2O[C@H](COP(=O)([O-])OP(=O)([O-])[O-])[C@@H](O)[C@H]2O)C(=O)N1
- a ganglioside GD2 (d18:1(4E)) (MNXM736164; chebi:78542), C61H101N4O34*, charge -2, SMILES [*]C(=O)N[C@@H](CO[C@@H]1O[C@H](CO)[C@@H](O[C@@H]2O[C@H](CO)[C@H](O[C@@H]3O[C@H](CO)[C@H](O)[C@H](O)[C@H]3NC(C)=O)[C@H](O[C@]3(C(=O)[O-])C[C@H](O)[C@@H](NC(C)=O)[C@H]([C@H](O)[C@@H](CO)O[C@]4(C(=O)[O-])C[C@H](O)[C@@H](NC(C)=O)[C@H]([C@H](O)[C@H](O)CO)O4)O3)[C@H]2O)[C@H](O)[C@H]1O)[C@H](O)/C=C/CCCCCCCCCCCCC
EC numbers: 2.4.1.92 ((N-acetylneuraminyl)-galactosylglucosylceramide N-acetylgalactosaminyltransferase)

The same reaction in each source database:
- MetaCyc RXN-18274: UDP-N-acetyl-alpha-D-galactosamine + a ganglioside GD3 => a ganglioside GD2 + H+ + UDP
- Rhea 41816: a ganglioside GD3 (d18:1(4E)) + UDP-N-acetyl-alpha-D-galactosamine = a ganglioside GD2 (d18:1(4E)) + UDP + H(+)
- ModelSEED rxn41155: GD3 + UDP-GalNAc = UDP + Ganglioside-GD2
